Reaction: [thioredoxin]-dithiol + S-adenosyl-L-methionine + arsenic triglutathione + 2 H2O = [thioredoxin]-disulfide + S-adenosyl-L-homocysteine + 3 glutathione + methylarsonous acid
Not balanced or not checked.
Compounds:
- [thioredoxin]-dithiol (MNXM1090213; rheaG:10698)
- S-adenosyl-L-methionine (MNXM1363767; chebi:59789), C15H23N6O5S, charge 1, SMILES C[S+](CC[C@H]([NH3+])C(=O)[O-])C[C@H]1O[C@@H](N2C=NC3=C2N=CN=C3N)[C@H](O)[C@@H]1O
- arsenic triglutathione (MNXM819597; chebi:183640), C30H45AsN9O18S3, charge -3, SMILES [NH3+][C@@H](CCC(=O)N[C@@H](CS[As](SC[C@H](NC(=O)CC[C@H]([NH3+])C(=O)[O-])C(=O)NCC(=O)[O-])SC[C@H](NC(=O)CC[C@H]([NH3+])C(=O)[O-])C(=O)NCC(=O)[O-])C(=O)NCC(=O)[O-])C(=O)[O-]
- H2O (WATER; mnx:WATER), H2O, charge 0, SMILES [H]O[H]
- [thioredoxin]-disulfide (MNXM1090214; rheaG:10700)
- S-adenosyl-L-homocysteine (MNXM1102167; chebi:57856), C14H20N6O5S, charge 0, SMILES NC1=NC=NC2=C1N=CN2[C@@H]1O[C@H](CSCC[C@H]([NH3+])C(=O)[O-])[C@@H](O)[C@H]1O
- glutathione (MNXM490899; chebi:57925), C10H16N3O6S, charge -1, SMILES [NH3+][C@@H](CCC(=O)N[C@@H](CS)C(=O)NCC(=O)[O-])C(=O)[O-]
- methylarsonous acid (MNXM732490; chebi:17826), CH5AsO2, charge 0, SMILES [H]O[As](O[H])C([H])([H])[H]

The same reaction in each source database:
- Rhea: arsenic triglutathione + [thioredoxin]-dithiol + S-adenosyl-L-methionine + 2 H2O = methylarsonous acid + [thioredoxin]-disulfide + 3 glutathione + S-adenosyl-L-homocysteine + H(+)

Names: arsenite methyltransferase
EC numbers: 2.1.1.137 (arsenite methyltransferase)
Source identifiers: Rhea 69460
MetaNetX MNXR201268
